Regulator: MOT1
Species: Saccharomyces cerevisiae S288C
Database: Saccharomyces Genome Database
Regulator gene: YPL082C, DNA-binding ATPase

Repressed targets (7):
- FUS1 (YCL027W), Fus1p: Northern assay
- MFA1 (YDR461W), mating pheromone a: Northern assay
- STE2 (YFL026W), alpha-factor pheromone receptor STE2: Northern assay
- STE6 (YKL209C), ATP-binding cassette a-factor transporter STE6: Northern assay
- SST2 (YLR452C), GTPase-activating protein SST2: Northern assay
- MFA2 (YNL145W), mating pheromone a: Northern assay
- DED1 (YOR204W), DEAD-box ATP-dependent RNA helicase DED1: Northern assay
